Calpain-2 catalytic subunit (gene CAPN2, UniProt P17655, HMDBP07545, locus 1q41-q42); also called CANP 2, Calcium-activated neutral proteinase 2, Calpain M-type, Calpain large polypeptide L2, Calpain-2 large subunit, M-calpain, Millimolar-calpain

Organism: Homo sapiens
EC: 3.4.22.53
Location: Cell membrane; Cytoplasm
General function: Involved in calcium-dependent cysteine-type endopeptidase activity
Specific function: Calcium-regulated non-lysosomal thiol-protease which catalyze limited proteolysis of substrates involved in cytoskeletal remodeling and signal transduction
Domains: Calpain_III (PF01067), Peptidase_C2 (PF00648)

Associated metabolites
Calcium

Gene Ontology
Component: intracellular; cell part
Function: cation binding; calcium-dependent cysteine-type endopeptidase activity; cysteine-type endopeptidase activity; endopeptidase activity; peptidase activity, acting on l-amino acid peptides; peptidase activity; calcium ion binding; hydrolase activity; catalytic activity; binding; metal ion binding; ion binding
Process: macromolecule metabolic process; metabolic process; protein metabolic process; proteolysis

References
PMID 15489334, PMID 16710414, PMID 12665801, PMID 10944468, PMID 2852952, PMID 2539381, PMID 10639123